# SiaR - Vibrionales

Organism: Vibrionales
Source: RegPrecise 3
Regulator type: Transcription factor
Regulation mode: repressor
Genomes: Photobacterium profundum SS9 (9 genes); Vibrio fischeri ES114 (8 genes); Vibrio salmonicida LFI1238 (2 genes)
Most common sites: AATGAAACTTTACTCCATA, TTTGAAGAAAACCTTCATA, TATGGAGTTAGGCTCCATT, GTTGAAGTAAAACTTCATC, GGTGGAGTTAAACTTCATT, TATGGAGTTTAGCTTCACA

Regulated gene orthologs, most conserved first:
- siaR (Sialic acid utilization regulator, RpiR family): 3 of 3 genomes (PBPRA2286, VF_0664, VSAL_I0898)
- nanA (N-acetylneuraminate lyase (EC 4.1.3.3)): 3 of 3 genomes (PBPRA2287, VF_0663, VSAL_I0899)
- nanE (N-acetylmannosamine-6-phosphate 2-epimerase (EC 5.1.3.9)): 2 of 3 genomes (PBPRA2285, VF_0666)
- nanK (N-acetylmannosamine kinase (EC 2.7.1.60)): 2 of 3 genomes (PBPRA2284, VF_0667)
- nanT (Sialic acid transporter (permease) NanT): 2 of 3 genomes (PBPRA2283, VF_0668)
- yhcH (Uncharacterized protein yhcH): 2 of 3 genomes (PBPRA2282, VF_0669)
- siaP (Sialic acid-binding periplasmic protein SiaP (N-acetylneuraminic-binding protein) (Neu5Ac-binding protein)(Extracytoplasmic solute receptor protein siaP)): 1 of 3 genomes (PBPRA2281)
- siaS (TRAP-type transport system, small permease component, N-acetylneuraminate transporter): 1 of 3 genomes (PBPRA2280)
- siaT (TRAP-type transport system, large permease component, N-acetylneuraminate transporter / TRAP-type transport system, small permease component, N-acetylneuraminate transporter): 1 of 3 genomes (PBPRA2279)
- nagA2 (N-acetylglucosamine-6-phosphate deacetylase (EC 3.5.1.25)): 1 of 3 genomes (VF_0665)
- ptsG2 (PTS system, glucose-specific IIB component (EC 2.7.1.69) / PTS system, glucose-specific IIC component (EC 2.7.1.69)): 1 of 3 genomes (VF_A0786)

Biological process: Sialic acid utilization
Effector: Glucosamine-6-phosphate
Regulator family: RpiR
